Ribonucleotides (part 1 of 4)
Homo sapiens, Comparative Toxicogenomics Database, MeSH D012265

Interactions in context:
- AARS1 protein binds to Ribonucleotides (PMID 30528433)
- AATF protein binds to Ribonucleotides (PMID 30528433)
- ABCA2 protein binds to Ribonucleotides (PMID 30528433)
- ABCB1 protein binds to Ribonucleotides (PMID 30528433)
- ABCB7 protein binds to Ribonucleotides (PMID 30528433)
- ABCC1 protein binds to Ribonucleotides (PMID 30528433)
- ABCC2 protein binds to Ribonucleotides (PMID 30528433)
- ABCC4 protein binds to Ribonucleotides (PMID 30528433)
- ABCC5 protein binds to Ribonucleotides (PMID 30528433)
- ABCD1 protein binds to Ribonucleotides (PMID 30528433)
- ABCD3 protein binds to Ribonucleotides (PMID 30528433)
- ABCE1 protein binds to Ribonucleotides (PMID 30528433)
- ABCF1 protein binds to Ribonucleotides (PMID 30528433)
- ABCF2 protein binds to Ribonucleotides (PMID 30528433)
- ABCF3 protein binds to Ribonucleotides (PMID 30528433)
- ABHD12 protein binds to Ribonucleotides (PMID 30528433)
- ABT1 protein binds to Ribonucleotides (PMID 30528433)
- ACADM protein binds to Ribonucleotides (PMID 30528433)
- ACIN1 protein binds to Ribonucleotides (PMID 30528433)
- ACO2 protein binds to Ribonucleotides (PMID 30528433)
- ACTN4 protein binds to Ribonucleotides (PMID 30528433)
- ADAR protein binds to Ribonucleotides (PMID 30528433)
- ADARB1 protein binds to Ribonucleotides (PMID 30528433)
- ADARB2 protein binds to Ribonucleotides (PMID 30528433)
- ADCY3 protein binds to Ribonucleotides (PMID 30528433)
- ADCY6 protein binds to Ribonucleotides (PMID 30528433)
- ADD1 protein binds to Ribonucleotides (PMID 30528433)
- ADNP protein binds to Ribonucleotides (PMID 30528433)
- AEN protein binds to Ribonucleotides (PMID 30528433)
- AFDN protein binds to Ribonucleotides (PMID 30528433)
- AFF4 protein binds to Ribonucleotides (PMID 30528433)
- AGO1 protein binds to Ribonucleotides (PMID 30528433)
- AGO2 protein binds to Ribonucleotides (PMID 30528433)
- AGRN protein binds to Ribonucleotides (PMID 30528433)
- AHCTF1 protein binds to Ribonucleotides (PMID 30528433)
- AHNAK protein binds to Ribonucleotides (PMID 30528433)
- AHSA1 protein binds to Ribonucleotides (PMID 30528433)
- AKAP1 protein binds to Ribonucleotides (PMID 30528433)
- AKAP12 protein binds to Ribonucleotides (PMID 30528433)
- AKAP8 protein binds to Ribonucleotides (PMID 30528433)
- AKAP8L protein binds to Ribonucleotides (PMID 30528433)
- AKAP9 protein binds to Ribonucleotides (PMID 30528433)
- ALCAM protein binds to Ribonucleotides (PMID 30528433)
- ALDH18A1 protein binds to Ribonucleotides (PMID 30528433)
- ALDOA protein binds to Ribonucleotides (PMID 30528433)
- ALG3 protein binds to Ribonucleotides (PMID 30528433)
- ALKBH2 protein binds to Ribonucleotides (PMID 30528433)
- ALKBH5 protein binds to Ribonucleotides (PMID 30528433)
- ALMS1 protein binds to Ribonucleotides (PMID 30528433)
- ALYREF protein binds to Ribonucleotides (PMID 30528433)
- ANKHD1 protein binds to Ribonucleotides (PMID 30528433)
- sodium arsenite inhibits the reaction [ANKHD1 protein binds to Ribonucleotides] (PMID 30528433)
- ANKLE2 protein binds to Ribonucleotides (PMID 30528433)
- ANKRD17 protein binds to Ribonucleotides (PMID 30528433)
- sodium arsenite inhibits the reaction [ANKRD17 protein binds to Ribonucleotides] (PMID 30528433)
- ANKZF1 protein binds to Ribonucleotides (PMID 30528433)
- ANXA1 protein binds to Ribonucleotides (PMID 30528433)
- ANXA11 protein binds to Ribonucleotides (PMID 30528433)
- ANXA2 protein binds to Ribonucleotides (PMID 30528433)
- ANXA6 protein binds to Ribonucleotides (PMID 30528433)
- ANXA7 protein binds to Ribonucleotides (PMID 30528433)
- AP2B1 protein binds to Ribonucleotides (PMID 30528433)
- AP3B1 protein binds to Ribonucleotides (PMID 30528433)
- AP3D1 protein binds to Ribonucleotides (PMID 30528433)
- AP3M1 protein binds to Ribonucleotides (PMID 30528433)
- APC protein binds to Ribonucleotides (PMID 30528433)
- APEX1 protein binds to Ribonucleotides (PMID 30528433)
- API5 protein binds to Ribonucleotides (PMID 30528433)
- APOB protein binds to Ribonucleotides (PMID 30528433)
- APOBEC3B protein binds to Ribonucleotides (PMID 30528433)
- APOBEC3F protein binds to Ribonucleotides (PMID 30528433)
- APP protein binds to Ribonucleotides (PMID 30528433)
- AQR protein binds to Ribonucleotides (PMID 30528433)
- ARCN1 protein binds to Ribonucleotides (PMID 30528433)
- ARF1 protein binds to Ribonucleotides (PMID 30528433)
- ARHGAP17 protein binds to Ribonucleotides (PMID 30528433)
- ARHGDIA protein binds to Ribonucleotides (PMID 30528433)
- ARID4B protein binds to Ribonucleotides (PMID 30528433)
- ARL6IP4 protein binds to Ribonucleotides (PMID 30528433)
- ARPC2 protein binds to Ribonucleotides (PMID 30528433)
- ARPP19 protein binds to Ribonucleotides (PMID 30528433)
- ASCC2 protein binds to Ribonucleotides (PMID 30528433)
- ASCC3 protein binds to Ribonucleotides (PMID 30528433)
- ASNS protein binds to Ribonucleotides (PMID 30528433)
- ASPH protein binds to Ribonucleotides (PMID 30528433)
- ASPM protein binds to Ribonucleotides (PMID 30528433)
- ATAD2 protein binds to Ribonucleotides (PMID 30528433)
- ATG9A protein binds to Ribonucleotides (PMID 30528433)
- ATL3 protein binds to Ribonucleotides (PMID 30528433)
- ATP13A1 protein binds to Ribonucleotides (PMID 30528433)
- ATP13A3 protein binds to Ribonucleotides (PMID 30528433)
- ATP1A1 protein binds to Ribonucleotides (PMID 30528433)
- ATP1B1 protein binds to Ribonucleotides (PMID 30528433)
- ATP2A2 protein binds to Ribonucleotides (PMID 30528433)
- ATP2B1 protein binds to Ribonucleotides (PMID 30528433)
- ATP5F1A protein binds to Ribonucleotides (PMID 30528433)
- ATP5F1B protein binds to Ribonucleotides (PMID 30528433)
- ATRX protein binds to Ribonucleotides (PMID 30528433)
- ATXN10 protein binds to Ribonucleotides (PMID 30528433)
- ATXN2 protein binds to Ribonucleotides (PMID 30528433)
- ATXN2L protein binds to Ribonucleotides (PMID 30528433)
- AURKA protein binds to Ribonucleotides (PMID 30528433)
- AZGP1 protein binds to Ribonucleotides (PMID 30528433)
- BAG3 protein binds to Ribonucleotides (PMID 30528433)
- BASP1 protein binds to Ribonucleotides (PMID 30528433)
- BAX protein binds to Ribonucleotides (PMID 30528433)
- BAZ1A protein binds to Ribonucleotides (PMID 30528433)
- BAZ1B protein binds to Ribonucleotides (PMID 30528433)
- BAZ2B protein binds to Ribonucleotides (PMID 30528433)
- BCAP31 protein binds to Ribonucleotides (PMID 30528433)
- BCCIP protein binds to Ribonucleotides (PMID 30528433)
- BCDIN3D protein binds to Ribonucleotides (PMID 30528433)
- BCLAF1 protein binds to Ribonucleotides (PMID 30528433)
- BCLAF3 protein binds to Ribonucleotides (PMID 30528433)
- BIRC6 protein binds to Ribonucleotides (PMID 30528433)
- BMS1 protein binds to Ribonucleotides (PMID 30528433)
- BOD1L1 protein binds to Ribonucleotides (PMID 30528433)
- BOLA2 protein binds to Ribonucleotides (PMID 30528433)
- BOP1 protein binds to Ribonucleotides (PMID 30528433)
- BPTF protein binds to Ribonucleotides (PMID 30528433)
- BRCA1 protein binds to Ribonucleotides (PMID 30528433)
- BRD2 protein binds to Ribonucleotides (PMID 30528433)
- BRD3 protein binds to Ribonucleotides (PMID 30528433)
- BRD4 protein binds to Ribonucleotides (PMID 30528433)
- BRIX1 protein binds to Ribonucleotides (PMID 30528433)
- BRPF1 protein binds to Ribonucleotides (PMID 30528433)
- sodium arsenite promotes the reaction [BRPF1 protein binds to Ribonucleotides] (PMID 30528433)
- BRWD1 protein binds to Ribonucleotides (PMID 30528433)
- BTAF1 protein binds to Ribonucleotides (PMID 30528433)
- BTF3 protein binds to Ribonucleotides (PMID 30528433)
- BTF3L4 protein binds to Ribonucleotides (PMID 30528433)
- BUB3 protein binds to Ribonucleotides (PMID 30528433)
- BUD23 protein binds to Ribonucleotides (PMID 30528433)
- BYSL protein binds to Ribonucleotides (PMID 30528433)
- BZW1 protein binds to Ribonucleotides (PMID 30528433)
- BZW2 protein binds to Ribonucleotides (PMID 30528433)
- C11ORF98 protein binds to Ribonucleotides (PMID 30528433)
- C12ORF10 protein binds to Ribonucleotides (PMID 30528433)
- C12ORF43 protein binds to Ribonucleotides (PMID 30528433)
- C1ORF122 protein binds to Ribonucleotides (PMID 30528433)
- C1ORF35 protein binds to Ribonucleotides (PMID 30528433)
- C1ORF52 protein binds to Ribonucleotides (PMID 30528433)
- C8ORF33 protein binds to Ribonucleotides (PMID 30528433)
- CA2 protein binds to Ribonucleotides (PMID 30528433)
- CAB39 protein binds to Ribonucleotides (PMID 30528433)
- CACTIN protein binds to Ribonucleotides (PMID 30528433)
- CACYBP protein binds to Ribonucleotides (PMID 30528433)
- CAD protein binds to Ribonucleotides (PMID 30528433)
- CALD1 protein binds to Ribonucleotides (PMID 30528433)
- CALM3 protein binds to Ribonucleotides (PMID 30528433)
- CALML5 protein binds to Ribonucleotides (PMID 30528433)
- CALU protein binds to Ribonucleotides (PMID 30528433)
- CAND1 protein binds to Ribonucleotides (PMID 30528433)
- CANX protein binds to Ribonucleotides (PMID 30528433)
- CAP1 protein binds to Ribonucleotides (PMID 30528433)
- CAPRIN1 protein binds to Ribonucleotides (PMID 30528433)
- CAPZB protein binds to Ribonucleotides (PMID 30528433)
- CARM1 protein binds to Ribonucleotides (PMID 30528433)
- CASC3 protein binds to Ribonucleotides (PMID 30528433)
- CASP14 protein binds to Ribonucleotides (PMID 30528433)
- CAST protein binds to Ribonucleotides (PMID 30528433)
- CAT protein binds to Ribonucleotides (PMID 30528433)
- CBS protein binds to Ribonucleotides (PMID 30528433)
- CBX3 protein binds to Ribonucleotides (PMID 30528433)
- CBX8 protein binds to Ribonucleotides (PMID 30528433)
- CCAR1 protein binds to Ribonucleotides (PMID 30528433)
- CCAR2 protein binds to Ribonucleotides (PMID 30528433)
- CCDC124 protein binds to Ribonucleotides (PMID 30528433)
- CCDC137 protein binds to Ribonucleotides (PMID 30528433)
- CCDC47 protein binds to Ribonucleotides (PMID 30528433)
- CCDC59 protein binds to Ribonucleotides (PMID 30528433)
- CCDC86 protein binds to Ribonucleotides (PMID 30528433)
- CCDC9 protein binds to Ribonucleotides (PMID 30528433)
- sodium arsenite promotes the reaction [CCDC9 protein binds to Ribonucleotides] (PMID 30528433)
- CCNB1 protein binds to Ribonucleotides (PMID 30528433)
- CCNT1 protein binds to Ribonucleotides (PMID 30528433)
- CCT2 protein binds to Ribonucleotides (PMID 30528433)
- CCT3 protein binds to Ribonucleotides (PMID 30528433)
- CCT4 protein binds to Ribonucleotides (PMID 30528433)
- CCT5 protein binds to Ribonucleotides (PMID 30528433)
- CCT6A protein binds to Ribonucleotides (PMID 30528433)
- CCT7 protein binds to Ribonucleotides (PMID 30528433)
- CCT8 protein binds to Ribonucleotides (PMID 30528433)
- CD2AP protein binds to Ribonucleotides (PMID 30528433)
- CD44 protein binds to Ribonucleotides (PMID 30528433)
- CD55 protein binds to Ribonucleotides (PMID 30528433)
- CD58 protein binds to Ribonucleotides (PMID 30528433)
- CDC37 protein binds to Ribonucleotides (PMID 30528433)
- CDC40 protein binds to Ribonucleotides (PMID 30528433)
- CDC5L protein binds to Ribonucleotides (PMID 30528433)
- CDC6 protein binds to Ribonucleotides (PMID 30528433)
- CDC73 protein binds to Ribonucleotides (PMID 30528433)
- CDH1 protein binds to Ribonucleotides (PMID 30528433)
- CDH10 protein binds to Ribonucleotides (PMID 30528433)
- CDK4 protein binds to Ribonucleotides (PMID 30528433)
- CDK9 protein binds to Ribonucleotides (PMID 30528433)
- CDKAL1 protein binds to Ribonucleotides (PMID 30528433)
- CDKN2A protein binds to Ribonucleotides (PMID 30528433)
- CDV3 protein binds to Ribonucleotides (PMID 30528433)
- CEBPZ protein binds to Ribonucleotides (PMID 30528433)
- CELF1 protein binds to Ribonucleotides (PMID 30528433)
- CELF2 protein binds to Ribonucleotides (PMID 30528433)
- CELF3 protein binds to Ribonucleotides (PMID 30528433)
- CENPF protein binds to Ribonucleotides (PMID 30528433)
- CEP131 protein binds to Ribonucleotides (PMID 30528433)
- CEP152 protein binds to Ribonucleotides (PMID 30528433)
- CEP350 protein binds to Ribonucleotides (PMID 30528433)
- CEPT1 protein binds to Ribonucleotides (PMID 30528433)
- CFAP97 protein binds to Ribonucleotides (PMID 30528433)
- CFL1 protein binds to Ribonucleotides (PMID 30528433)
- CGAS protein binds to Ribonucleotides (PMID 30528433)
- CHD1 protein binds to Ribonucleotides (PMID 30528433)
- CHD2 protein binds to Ribonucleotides (PMID 30528433)
- CHD4 protein binds to Ribonucleotides (PMID 30528433)
- CHD8 protein binds to Ribonucleotides (PMID 30528433)
- CHERP protein binds to Ribonucleotides (PMID 30528433)
- CHLSN protein binds to Ribonucleotides (PMID 30528433)
- CHMP4A protein binds to Ribonucleotides (PMID 30528433)
- CHTOP protein binds to Ribonucleotides (PMID 30528433)
- CIP2A protein binds to Ribonucleotides (PMID 30528433)
- CIRBP protein binds to Ribonucleotides (PMID 30528433)
- CIRSR protein binds to Ribonucleotides (PMID 30528433)
- CKAP2 protein binds to Ribonucleotides (PMID 30528433)
- CKAP4 protein binds to Ribonucleotides (PMID 30528433)
- CKAP5 protein binds to Ribonucleotides (PMID 30528433)
- CKB protein binds to Ribonucleotides (PMID 30528433)
- CLIC1 protein binds to Ribonucleotides (PMID 30528433)
- CLPTM1L protein binds to Ribonucleotides (PMID 30528433)
- CLTC protein binds to Ribonucleotides (PMID 30528433)
- CLU protein binds to Ribonucleotides (PMID 30528433)
- sodium arsenite inhibits the reaction [CLU protein binds to Ribonucleotides] (PMID 30528433)
- CLUH protein binds to Ribonucleotides (PMID 30528433)
- CMSS1 protein binds to Ribonucleotides (PMID 30528433)
- CNBP protein binds to Ribonucleotides (PMID 30528433)
- CNOT1 protein binds to Ribonucleotides (PMID 30528433)
- CNOT4 protein binds to Ribonucleotides (PMID 30528433)
- COIL protein binds to Ribonucleotides (PMID 30528433)
- COPA protein binds to Ribonucleotides (PMID 30528433)
- COPB1 protein binds to Ribonucleotides (PMID 30528433)
- COPB2 protein binds to Ribonucleotides (PMID 30528433)
- CORO1B protein binds to Ribonucleotides (PMID 30528433)
- CORO1C protein binds to Ribonucleotides (PMID 30528433)
- COX2 protein binds to Ribonucleotides (PMID 30528433)
- CPEB4 protein binds to Ribonucleotides (PMID 30528433)
- CPNE8 protein binds to Ribonucleotides (PMID 30528433)
- CPS1 protein binds to Ribonucleotides (PMID 30528433)
- CPSF1 protein binds to Ribonucleotides (PMID 30528433)
- CPSF4 protein binds to Ribonucleotides (PMID 30528433)
- CPSF6 protein binds to Ribonucleotides (PMID 30528433)
- CPSF7 protein binds to Ribonucleotides (PMID 30528433)
- CRIP2 protein binds to Ribonucleotides (PMID 30528433)
- CRNKL1 protein binds to Ribonucleotides (PMID 30528433)
- CRNN protein binds to Ribonucleotides (PMID 30528433)
- CS protein binds to Ribonucleotides (PMID 30528433)
- CSDE1 protein binds to Ribonucleotides (PMID 30528433)
- CSE1L protein binds to Ribonucleotides (PMID 30528433)
- CSNK1A1 protein binds to Ribonucleotides (PMID 30528433)
- CSRP1 protein binds to Ribonucleotides (PMID 30528433)
- CSTB protein binds to Ribonucleotides (PMID 30528433)
- CSTF1 protein binds to Ribonucleotides (PMID 30528433)
- CSTF2 protein binds to Ribonucleotides (PMID 30528433)
- CSTF2T protein binds to Ribonucleotides (PMID 30528433)
- CSTF3 protein binds to Ribonucleotides (PMID 30528433)
- CTCF protein binds to Ribonucleotides (PMID 30528433)
- CTIF protein binds to Ribonucleotides (PMID 30528433)
- CTNNA1 protein binds to Ribonucleotides (PMID 30528433)
- CTNND1 protein binds to Ribonucleotides (PMID 30528433)
- CTPS1 protein binds to Ribonucleotides (PMID 30528433)
- CTR9 protein binds to Ribonucleotides (PMID 30528433)
- CTSC protein binds to Ribonucleotides (PMID 30528433)
- CTTN protein binds to Ribonucleotides (PMID 30528433)
- CWC22 protein binds to Ribonucleotides (PMID 30528433)
- CWC25 protein binds to Ribonucleotides (PMID 30528433)
- CWF19L2 protein binds to Ribonucleotides (PMID 30528433)
- CYB5R3 protein binds to Ribonucleotides (PMID 30528433)
- CYFIP1 protein binds to Ribonucleotides (PMID 30528433)
- CYP51A1 protein binds to Ribonucleotides (PMID 30528433)
- DAP protein binds to Ribonucleotides (PMID 30528433)
- DAP3 protein binds to Ribonucleotides (PMID 30528433)
- DARS1 protein binds to Ribonucleotides (PMID 30528433)
- DAZAP1 protein binds to Ribonucleotides (PMID 30528433)
- DBN1 protein binds to Ribonucleotides (PMID 30528433)
- DBR1 protein binds to Ribonucleotides (PMID 30528433)
- DCAF13 protein binds to Ribonucleotides (PMID 30528433)
- DCAF5 protein binds to Ribonucleotides (PMID 30528433)
- DCD protein binds to Ribonucleotides (PMID 30528433)
- DCTN1 protein binds to Ribonucleotides (PMID 30528433)
- DDB1 protein binds to Ribonucleotides (PMID 30528433)
- DDX1 protein binds to Ribonucleotides (PMID 30528433)
- DDX10 protein binds to Ribonucleotides (PMID 30528433)
- DDX17 protein binds to Ribonucleotides (PMID 30528433)
- DDX18 protein binds to Ribonucleotides (PMID 30528433)
- DDX19A protein binds to Ribonucleotides (PMID 30528433)
- DDX20 protein binds to Ribonucleotides (PMID 30528433)
- DDX21 protein binds to Ribonucleotides (PMID 30528433)
- DDX23 protein binds to Ribonucleotides (PMID 30528433)
- DDX24 protein binds to Ribonucleotides (PMID 30528433)
- DDX27 protein binds to Ribonucleotides (PMID 30528433)
- DDX28 protein binds to Ribonucleotides (PMID 30528433)
- DDX31 protein binds to Ribonucleotides (PMID 30528433)
- DDX39A protein binds to Ribonucleotides (PMID 30528433)
- DDX39B protein binds to Ribonucleotides (PMID 30528433)
- DDX3X protein binds to Ribonucleotides (PMID 30528433)
- DDX41 protein binds to Ribonucleotides (PMID 30528433)
- DDX42 protein binds to Ribonucleotides (PMID 30528433)
- DDX43 protein binds to Ribonucleotides (PMID 30528433)
- DDX46 protein binds to Ribonucleotides (PMID 30528433)
- DDX47 protein binds to Ribonucleotides (PMID 30528433)
- DDX49 protein binds to Ribonucleotides (PMID 30528433)
- DDX5 protein binds to Ribonucleotides (PMID 30528433)
- DDX50 protein binds to Ribonucleotides (PMID 30528433)
- DDX51 protein binds to Ribonucleotides (PMID 30528433)
- DDX52 protein binds to Ribonucleotides (PMID 30528433)
- DDX54 protein binds to Ribonucleotides (PMID 30528433)
- DDX55 protein binds to Ribonucleotides (PMID 30528433)
- DDX56 protein binds to Ribonucleotides (PMID 30528433)
- DDX6 protein binds to Ribonucleotides (PMID 30528433)
- DDX60L protein binds to Ribonucleotides (PMID 30528433)
- DEK protein binds to Ribonucleotides (PMID 30528433)
- DENR protein binds to Ribonucleotides (PMID 30528433)
- DEPDC1B protein binds to Ribonucleotides (PMID 30528433)
- DHX15 protein binds to Ribonucleotides (PMID 30528433)
- sodium arsenite promotes the reaction [DHX15 protein binds to Ribonucleotides] (PMID 30528433)
- DHX16 protein binds to Ribonucleotides (PMID 30528433)
- DHX29 protein binds to Ribonucleotides (PMID 30528433)
- DHX30 protein binds to Ribonucleotides (PMID 30528433)
- DHX33 protein binds to Ribonucleotides (PMID 30528433)
- DHX36 protein binds to Ribonucleotides (PMID 30528433)
- DHX37 protein binds to Ribonucleotides (PMID 30528433)
- DHX38 protein binds to Ribonucleotides (PMID 30528433)
- DHX40 protein binds to Ribonucleotides (PMID 30528433)
- DHX57 protein binds to Ribonucleotides (PMID 30528433)
- DHX8 protein binds to Ribonucleotides (PMID 30528433)
- DHX9 protein binds to Ribonucleotides (PMID 30528433)
- DIAPH3 protein binds to Ribonucleotides (PMID 30528433)
- DICER1 protein binds to Ribonucleotides (PMID 30528433)
- DIDO1 protein binds to Ribonucleotides (PMID 30528433)
- DIEXF protein binds to Ribonucleotides (PMID 30528433)
- DIMT1 protein binds to Ribonucleotides (PMID 30528433)
- DIS3 protein binds to Ribonucleotides (PMID 30528433)
- DKC1 protein binds to Ribonucleotides (PMID 30528433)
- DLD protein binds to Ribonucleotides (PMID 30528433)
- DNAJA1 protein binds to Ribonucleotides (PMID 30528433)
- DNAJC1 protein binds to Ribonucleotides (PMID 30528433)
- DNAJC2 protein binds to Ribonucleotides (PMID 30528433)
- DNAJC21 protein binds to Ribonucleotides (PMID 30528433)
- DNAJC8 protein binds to Ribonucleotides (PMID 30528433)
- DNAJC9 protein binds to Ribonucleotides (PMID 30528433)
- DNTTIP2 protein binds to Ribonucleotides (PMID 30528433)
- DOCK7 protein binds to Ribonucleotides (PMID 30528433)
- DRG1 protein binds to Ribonucleotides (PMID 30528433)
- sodium arsenite inhibits the reaction [DRG1 protein binds to Ribonucleotides] (PMID 30528433)
- DRG2 protein binds to Ribonucleotides (PMID 30528433)
- DROSHA protein binds to Ribonucleotides (PMID 30528433)
- DSC1 protein binds to Ribonucleotides (PMID 30528433)
- DSG1 protein binds to Ribonucleotides (PMID 30528433)
- DSG2 protein binds to Ribonucleotides (PMID 30528433)
- sodium arsenite promotes the reaction [DSG2 protein binds to Ribonucleotides] (PMID 30528433)
- DSP protein binds to Ribonucleotides (PMID 30528433)
- DST protein binds to Ribonucleotides (PMID 30528433)
- DUS3L protein binds to Ribonucleotides (PMID 30528433)
- DUSP11 protein binds to Ribonucleotides (PMID 30528433)
- DUSP12 protein binds to Ribonucleotides (PMID 30528433)
- DUSP23 protein binds to Ribonucleotides (PMID 30528433)
- DVL2 protein binds to Ribonucleotides (PMID 30528433)
- DVL3 protein binds to Ribonucleotides (PMID 30528433)
- DYNC1H1 protein binds to Ribonucleotides (PMID 30528433)
- DYNC1I2 protein binds to Ribonucleotides (PMID 30528433)
- EBNA1BP2 protein binds to Ribonucleotides (PMID 30528433)
- ECE1 protein binds to Ribonucleotides (PMID 30528433)
- ECHS1 protein binds to Ribonucleotides (PMID 30528433)
- ECPAS protein binds to Ribonucleotides (PMID 30528433)
- EDC4 protein binds to Ribonucleotides (PMID 30528433)
- EDF1 protein binds to Ribonucleotides (PMID 30528433)
- EEF1A1 protein binds to Ribonucleotides (PMID 30528433)
- EEF1A2 protein binds to Ribonucleotides (PMID 30528433)
- EEF1D protein binds to Ribonucleotides (PMID 30528433)
- sodium arsenite inhibits the reaction [EEF1D protein binds to Ribonucleotides] (PMID 30528433)
- EEF1G protein binds to Ribonucleotides (PMID 30528433)
- EEF2 protein binds to Ribonucleotides (PMID 30528433)
- EEIG2 protein binds to Ribonucleotides (PMID 30528433)
- EFHD2 protein binds to Ribonucleotides (PMID 30528433)
- EFTUD2 protein binds to Ribonucleotides (PMID 30528433)
- EIF1 protein binds to Ribonucleotides (PMID 30528433)
- EIF1AD protein binds to Ribonucleotides (PMID 30528433)
- EIF1AX protein binds to Ribonucleotides (PMID 30528433)
- EIF2A protein binds to Ribonucleotides (PMID 30528433)
- EIF2AK2 protein binds to Ribonucleotides (PMID 30528433)
- EIF2D protein binds to Ribonucleotides (PMID 30528433)
- sodium arsenite inhibits the reaction [EIF2D protein binds to Ribonucleotides] (PMID 30528433)
- EIF2S1 protein binds to Ribonucleotides (PMID 30528433)
- EIF2S2 protein binds to Ribonucleotides (PMID 30528433)
- sodium arsenite promotes the reaction [EIF2S2 protein binds to Ribonucleotides] (PMID 30528433)
- EIF2S3 protein binds to Ribonucleotides (PMID 30528433)
- EIF3A protein binds to Ribonucleotides (PMID 30528433)
- EIF3B protein binds to Ribonucleotides (PMID 30528433)
- EIF3C protein binds to Ribonucleotides (PMID 30528433)
- EIF3D protein binds to Ribonucleotides (PMID 30528433)
- EIF3E protein binds to Ribonucleotides (PMID 30528433)
- EIF3G protein binds to Ribonucleotides (PMID 30528433)
- EIF3H protein binds to Ribonucleotides (PMID 30528433)
- EIF3J protein binds to Ribonucleotides (PMID 30528433)
- EIF3L protein binds to Ribonucleotides (PMID 30528433)
- EIF4A1 protein binds to Ribonucleotides (PMID 30528433)
- EIF4A2 protein binds to Ribonucleotides (PMID 30528433)
- EIF4A3 protein binds to Ribonucleotides (PMID 30528433)
- EIF4B protein binds to Ribonucleotides (PMID 30528433)
- EIF4ENIF1 protein binds to Ribonucleotides (PMID 30528433)
- EIF4G1 protein binds to Ribonucleotides (PMID 30528433)
- EIF4G2 protein binds to Ribonucleotides (PMID 30528433)
- EIF4G3 protein binds to Ribonucleotides (PMID 30528433)
- EIF4H protein binds to Ribonucleotides (PMID 30528433)
- EIF5 protein binds to Ribonucleotides (PMID 30528433)
- EIF5A protein binds to Ribonucleotides (PMID 30528433)
- EIF5B protein binds to Ribonucleotides (PMID 30528433)
- EIF6 protein binds to Ribonucleotides (PMID 30528433)
- ELAC2 protein binds to Ribonucleotides (PMID 30528433)
- ELAVL1 protein binds to Ribonucleotides (PMID 30528433)
- ELAVL2 protein binds to Ribonucleotides (PMID 30528433)
- ELOA protein binds to Ribonucleotides (PMID 30528433)
- EMC1 protein binds to Ribonucleotides (PMID 30528433)
- EMD protein binds to Ribonucleotides (PMID 30528433)
- EMG1 protein binds to Ribonucleotides (PMID 30528433)
- EML2 protein binds to Ribonucleotides (PMID 30528433)
- EML4 protein binds to Ribonucleotides (PMID 30528433)
- ENO1 protein binds to Ribonucleotides (PMID 30528433)
- EPB41L2 protein binds to Ribonucleotides (PMID 30528433)
- EPCAM protein binds to Ribonucleotides (PMID 30528433)
- EPPK1 protein binds to Ribonucleotides (PMID 30528433)
- EPRS1 protein binds to Ribonucleotides (PMID 30528433)
- ERAL1 protein binds to Ribonucleotides (PMID 30528433)
- ERI1 protein binds to Ribonucleotides (PMID 30528433)
- ERMP1 protein binds to Ribonucleotides (PMID 30528433)
- ESF1 protein binds to Ribonucleotides (PMID 30528433)
- ESRP1 protein binds to Ribonucleotides (PMID 30528433)
- ESRP2 protein binds to Ribonucleotides (PMID 30528433)
- ESYT1 protein binds to Ribonucleotides (PMID 30528433)
- ESYT2 protein binds to Ribonucleotides (PMID 30528433)
- ETF1 protein binds to Ribonucleotides (PMID 30528433)
- ETFA protein binds to Ribonucleotides (PMID 30528433)
- EWSR1 protein binds to Ribonucleotides (PMID 30528433)
- EXOSC10 protein binds to Ribonucleotides (PMID 30528433)
- EXOSC2 protein binds to Ribonucleotides (PMID 30528433)
- sodium arsenite promotes the reaction [EXOSC2 protein binds to Ribonucleotides] (PMID 30528433)
- EXOSC3 protein binds to Ribonucleotides (PMID 30528433)
- EXOSC4 protein binds to Ribonucleotides (PMID 30528433)
- EXOSC6 protein binds to Ribonucleotides (PMID 30528433)
- EXOSC9 protein binds to Ribonucleotides (PMID 30528433)
- EZR protein binds to Ribonucleotides (PMID 30528433)
